Correlations of chemical-stress-related metabolic networks with carbohydrate, tricarboxylate and photorespiratory metabolites
Metabolic profiling of Lolium perenne shows functional integration of metabolic responses to diverse subtoxic conditions of chemical stress. Anne-Antonella Serra, et al. J Exp Bot. 2015 Apr;66(7):1801-1816. PMC4669549, Fig. 7

Correlations of chemical-stress-related metabolic networks with carbohydrate, tricarboxylate and photorespiratory metabolites. The green filled arrow represents a negative Pearson correlation between directly connected metabolites; red and green hatched arrows represent, respectively, positive and negative Pearson correlations between indirectly connected metabolites. For each cluster, a typical metabolite is shown. For each metabolite, the corresponding cluster (as defined in ) is indicated in brackets. Shaded metabolites are correlated to physiological parameters (). BCAA, branched-chain amino acid; PP, photorespiratory pathway; TCA, tricarboxylic acid. The Pearson correlation coefficient (r) for each pair of metabolites is shown. Asterisks indicate significant correlations: *P≤0.05, **P≤0.001, and ***P≤0.0001. (This figure is available in colour at JXB online.)

Candidate Homo sapiens genes, from OCR of the figure and alias matching: ARID4B, TREH
